# TLCD3A
Organism: Homo sapiens
Identifier: Q8TBR7
Protein name: TLC domain-containing protein 3A

Regulation collected from pathway and interaction resources:
1. ZIC1 (Zinc finger protein ZIC 1) induces transcription of TLCD3A [TRRUST, DoRothEA confidence D; PMID 20713527]
2. hsa-miR-1-3p targets the mRNA of TLCD3A [miRecords; PMID 15685193]
3. Binding partners, no direction known: SLC3A2 [HPRD, Lit-BM-17; PMID 12270127]

Intercellular roles and location: intracellular, plasma membrane, transmembrane